Organism: Homo sapiens

Complexes listed under this subunit:
1. [this subunit] x3 [PDB; PDB:3un9]

Subunit: NLRX1